Palmitoleate Biosynthesis

ModelSEED biochemistry holds 16 reactions in this class.

Broader classes: Unsaturated Fatty Acid Biosynthesis; Fatty Acid Biosynthesis; Fatty Acid and Lipid Biosynthesis

Pathways whose reactions all fall in this class (3):
- palmitoleate biosynthesis I (from (5Z)-dodec-5-enoate) (12 reactions)
- palmitoleate biosynthesis II (plants and bacteria) (3 reactions)
- palmitoleate biosynthesis III (cyanobacteria) (2 reactions)